Rhamnulokinase (rhaB, b3904, UniProt P32171); also called Rhamnulose kinase

Organism: Escherichia coli K-12 MG1655
EC: 2.7.1.5
General function: Involved in phosphotransferase activity, alcohol group as acceptor
Specific function: ATP + L-rhamnulose = ADP + L-rhamnulose 1- phosphate

Reactions:
L-rhamnulofuranose + Adenosine triphosphate => Adenosine diphosphate + Hydrogen ion + L-rhamnulose 1-phosphate + ADP + L-Rhamnulose 1-phosphate

Pathways:
Fructose and mannose metabolism (ec00051); Microbial metabolism in diverse environments (ec01120); Pentose and glucuronate interconversions (ec00040); fucose and rhamnose degradation (PW000826)

Metabolites:
Adenosine triphosphate; ADP; Hydrogen ion; L-rhamnulofuranose; L-Rhamnulose; L-Rhamnulose 1-phosphate; L-Threo-2-pentulose

Gene Ontology:
Function: catalytic activity; phosphotransferase activity, alcohol group as acceptor; rhamnulokinase activity; transferase activity; transferase activity, transferring phosphorus-containing groups
Process: alcohol metabolic process; carbohydrate metabolic process; hexose metabolic process; metabolic process; monosaccharide metabolic process; primary metabolic process; rhamnose catabolic process; rhamnose metabolic process; small molecule metabolic process

References:
PMID 9278503, PMID 8230210, PMID 16674975, PMID 16738553, PMID 10852886, PMID 8396120, PMID 8346018